Recon3D flux-consistent model: Transport, extracellular (part 19 of 20)
Organism: Homo sapiens
2652 reactions and 291 genes.

- Lithocholic acid-3glucuronide, CDCA-3G [cytosol] ⇌ Lithocholic acid-3glucuronide, CDCA-3G [endoplasmic reticulum]. Glucuronidated Compound Transport (LCA-3G), no gene assigned. Based on BILDGLCURtr on VMH, which transports similar compound. AH
- Hyodesoxycholic Acid [cytosol] ⇌ Hyodesoxycholic Acid [endoplasmic reticulum]. Bile salt transport (hyodeoxycholic acid), no gene assigned. PMID 15975683. Based on r0970 on VMH, which transports similar compound. AH
- 1-Alpha,25-Dihydroxyvitamin D2 [cytosol] ⇌ 1-Alpha,25-Dihydroxyvitamin D2 [extracellular space]. 1A25HVITD2t, no gene assigned.
- H2O [cytosol] + 1-Methylnicotinamide [cytosol] + ATP [cytosol] → H+ [cytosol] + 1-Methylnicotinamide [extracellular space] + ADP [cytosol] + Orthophosphate [cytosol]. N1-Methylnicotinamide Transport, no gene assigned. IT based on information in Bender, 2003, 2nd Ed., Nutritional Biochemistry of the Vitamins, p. 206
- 1-Methylnicotinamide [extracellular space] ⇌ 1-Methylnicotinamide [cytosol]. Transport of 1-Methylnicotinamide, no gene assigned. PMID 24870542. curation of Harvey. Addition of new rxns to Recon for enabling accurate whole-body physiology. Genes/proteins for the metabolic reactions occurance in the respective organ come from Human proteome data by Kim et al. Corresponding metabolites needed to be mentioned with transport reactions.
- H2O [cytosol] + ATP [cytosol] + Adrenaline [cytosol] → H+ [cytosol] + ADP [cytosol] + Orthophosphate [cytosol] + Adrenaline [extracellular space]. Adrenaline Secretion via Secretory Vesicle (ATP Driven), encoded by SLC18A1 or SLC18A2. PMID 12827358, 15383652. SAB This reaction represents the ATP driven secretion of adrnl from the cell.  It leaves out the vesicle because that is not a compartment.  ATP:H ratio is assumed as 1:3 for vacuolar ATPase and substrate:h ratio is 1:2.  This gives a 3:2 ratio for substrate:ATP
- Adrenaline [extracellular space] ⇌ Adrenaline [cytosol]. Adrenaline (Epinephrine) Transport, Uniport, no gene assigned. PMID 21749716. taken from RBC model
- H+ [extracellular space] + Biotin [extracellular space] ⇌ H+ [cytosol] + Biotin [cytosol]. Biotin Reversible Transport via Proton Symport, encoded by SLC16A1. PMID 10510291, 12739169, 7835905, 8476015, 9508842, 9649795, 9824713.
- Biotin [cytosol] → Biotin [extracellular space]. Release of Biotin Across the Basolatral Membrane, no gene assigned. PMID 1953660, 21749321, 10064315. biotin release from the enterocytes along the baso-lateral membrane is carrier protein mediated, Na+ independant and eletroneutral (exact protein involved needs to be further investigated). However pantothenic acid seems to compete with biotin for uptake. also in the presence of pantothenate, more amount of biotin exits enterocytes (PMID: 10064315).
- H2O [cytosol] + ATP [cytosol] + Sodium [extracellular space] + Biotin [extracellular space] → H+ [cytosol] + ADP [cytosol] + Orthophosphate [cytosol] + Sodium [cytosol] + Biotin [cytosol]. Biotin Transport via Sodium Symport, encoded by SLC5A6. PMID 10329687, 10334869, 12646417, 15561972, 9516450. _01-25-05 based on Wang et al., 1999, JBC, 274(21), 14875-14888. IT 03-07-05:replaced IT: now based on  Balamurugan et al, 2005, Am J Physiol Renal Physiol, 288, F823-831,2005
- H+ [cytosol] + Biotin [extracellular space] → H+ [extracellular space] + Biotin [cytosol]. Biotin Uptake (Antiport), encoded by SLC19A3. PMID 14770311, 15623830.
- H2O [cytosol] + ATP [cytosol] + 2 Sodium [extracellular space] + Biotin [extracellular space] → H+ [cytosol] + ADP [cytosol] + Orthophosphate [cytosol] + 2 Sodium [cytosol] + Biotin [cytosol]. Biotin Transport via Sodium Symport, encoded by SLC5A6.
- 2 Sodium [extracellular space] + Biotin [extracellular space] → 2 Sodium [cytosol] + Biotin [cytosol]. HMR 9609, encoded by SLC5A6.
- 2 Sodium [extracellular space] + Creatine [extracellular space] ⇌ 2 Sodium [cytosol] + Creatine [cytosol]. Creatine Transport (Sodium Symport) (2:1), encoded by SLC6A8 or SLC6A10P. PMID 12719981.
- Creatine [cytosol] ⇌ Creatine [extracellular space]. Neurotransmitter:Sodium Symporter (Nss) Tcdb:2.A.22.3.4, encoded by SLC6A8. PMID 11165387, 12110547, 12145274, 15918910, 3896131, 9386672.
- Glycochenodeoxycholate [extracellular space] ⇌ Glycochenodeoxycholate [cytosol]. Bile Acid Intracellular Transport, no gene assigned. unknown mechanism, however bile acids need to be secreted out of the cell NJ
- H2O [cytosol] + ATP [cytosol] + Glycochenodeoxycholate [cytosol] → H+ [cytosol] + ADP [cytosol] + Orthophosphate [cytosol] + Glycochenodeoxycholate [extracellular space]. ATP-Binding Cassette (ABC) Tcdb:3.A.1.201.2, encoded by ABCB11. PMID 14716480, 15209530, 15297262, 1599411, 17416343, 9068608.
- 2 Sodium [extracellular space] + Glycochenodeoxycholate [extracellular space] → 2 Sodium [cytosol] + Glycochenodeoxycholate [cytosol]. Glycoside-Pentoside-Hexuronide (Gph):Cation Symporter Tcdb:2.A.28.1.1, encoded by SLC10A1. PMID 11076396, 11819755, 17404808, 6384004.
- Sodium [cytosol] + Octadecenoate (N-C18:1) [cytosol] ⇌ Sodium [extracellular space] + Octadecenoate (N-C18:1) [extracellular space]. Fatty Acid Electroneutral Transport, encoded by SLC27A1 or SLC27A1. PMID 12856180, 15522816. electroneutral transport NJ
- Octadecenoate (N-C18:1) [extracellular space] ⇌ Octadecenoate (N-C18:1) [cytosol]. Fatty Acid Transport via Diffusion, encoded by SLC27A5. PMID 11788354, 12864740.
- H2O [cytosol] + ATP [cytosol] + Octadecenoate (N-C18:1) [cytosol] → H+ [cytosol] + ADP [cytosol] + Orthophosphate [cytosol] + Octadecenoate (N-C18:1) [extracellular space]. ATP-Binding Cassette (ABC) Tcdb:3.A.1.211.1 (EC 1.3.3.6), encoded by ABCA1. PMID 16858612.
- ATP [cytosol] + CoA [cytosol] + Octadecenoate (N-C18:1) [extracellular space] → AMP [cytosol] + Diphosphate [cytosol] + Octadecenoyl Coenzyme A (N-C18:1 Coenzyme A) [cytosol]. Uptake of Octadecenoate, encoded by SLC27A4. PMID 10518211, 20086080, 12856180. major intestinal fatty acid transport protein, may also act in co-ordination with acyl co-A synthetase. The transport is ATP driven, further the transporter itself has fatty acid activating enzymic properties (PMID: 12856180).
- Sodium [cytosol] + Octadecanoate (N-C18:0) [cytosol] ⇌ Sodium [extracellular space] + Octadecanoate (N-C18:0) [extracellular space]. Fatty Acid Electroneutral Transport, encoded by SLC27A1 or SLC27A1. PMID 12856180, 15522816. electroneutral transport NJ
- Octadecanoate (N-C18:0) [extracellular space] ⇌ Octadecanoate (N-C18:0) [cytosol]. Fatty Acid Transport via Diffusion, encoded by SLC27A5. PMID 11788354, 12864740.
- H2O [cytosol] + ATP [cytosol] + Octadecanoate (N-C18:0) [cytosol] → H+ [cytosol] + ADP [cytosol] + Orthophosphate [cytosol] + Octadecanoate (N-C18:0) [extracellular space]. HMR 0253, encoded by ABCA1. PMID 16858612.
- ATP [cytosol] + CoA [cytosol] + Octadecanoate (N-C18:0) [extracellular space] → AMP [cytosol] + Diphosphate [cytosol] + Stearoyl Coenzyme A (N-C18:0 Coenzyme A) [cytosol]. Uptake of Octadecanoate (N-C18:0) (EC 6.2.1.3), no gene assigned. PMID 10518211, 20086080, 12856180.
- Sodium [cytosol] + Nervonic Acid [cytosol] ⇌ Sodium [extracellular space] + Nervonic Acid [extracellular space]. Fatty Acid Electroneutral Transport, encoded by SLC27A5 or SLC27A2. PMID 10479480, 12856180, 15522816. electroneutral transport NJ
- Nervonic Acid [cytosol] ⇌ Nervonic Acid [extracellular space]. Transport of 15-Tetracosenoate, Diffusion, no gene assigned. no evidence for such reaction,diffusion is assumed.
- H2O [cytosol] + ATP [cytosol] + Nervonic Acid [extracellular space] → H+ [cytosol] + ADP [cytosol] + Orthophosphate [cytosol] + Nervonic Acid [cytosol]. Transport of 15-Tetracosenoate, Diffusion, encoded by SLC27A1 or SLC27A2 or SLC27A3 or SLC27A4 or SLC27A5 or SLC27A6. PMID 16868315, 17901542, 17495600. fatty acid transport proteins mediate the uptake of long and very long chain fatty acids. These transport proteins are widely distributed and thought to possess fatty acid activating properties. May requires other proteins also.
- H2O [cytosol] + ATP [cytosol] + Nervonic Acid [cytosol] → H+ [cytosol] + ADP [cytosol] + Orthophosphate [cytosol] + Nervonic Acid [extracellular space]. Transport of 15-Tetracosenoate, Active Transport, no gene assigned. PMID 23104810, 24653705, 9831619, 5555776. Energy required for efflux of long chain fatty acids. We surmised that E. coli already possesses the ability to secrete FFA via native drug efflux pumps or other transport machinery and sought to identify the genes responsible in this study such that they could be overexpressed to allow improved production of FFA.
- Histamine [extracellular space] ⇌ Histamine [cytosol]. Histamine Uniport, encoded by SLC22A3 or SLC22A2 or SLC22A2 or SLC22A5. PMID 12883891. SAB electrogenic, Na indepdendent & rev NJ
- H2O [cytosol] + ATP [cytosol] + Histamine [cytosol] → H+ [cytosol] + ADP [cytosol] + Orthophosphate [cytosol] + Histamine [extracellular space]. Histamine Secretion via Secretory Vesicle (ATP Driven) (EC 2.7.1.1), encoded by SLC18A1 or SLC18A2. PMID 12827358, 15383652. SAB This reaction represents the ATP driven secretion of hista from the cell.  It leaves out the vesicle because that is not a compartment.  ATP:H ratio is assumed as 1:3 for vacuolar ATPase and substrate:h ratio is 1:2.  This gives a 3:2 ratio for substrate:ATP
- Gamma-Linolenate [extracellular space] ⇌ Gamma-Linolenate [cytosol]. Fatty Acid Transport via Diffusion, encoded by SLC27A5. PMID 11788354, 12864740.
- H2O [cytosol] + ATP [cytosol] + Gamma-Linolenate [cytosol] → H+ [cytosol] + ADP [cytosol] + Orthophosphate [cytosol] + Gamma-Linolenate [extracellular space]. ATP-Binding Cassette (ABC) Tcdb:3.A.1.211.1, encoded by ABCA1. PMID 16858612.
- H2O [cytosol] + ATP [cytosol] + Metanephrine [cytosol] → H+ [cytosol] + ADP [cytosol] + Orthophosphate [cytosol] + Metanephrine [extracellular space]. Metanephrine Secretion via Secretory Vesicle (ATP Driven) (EC 1.1.1.37), no gene assigned. metanephrine vesicular, ATP dependent transport - no strict evidence for this mode, added by analogy to adrnl vesicular transport reaction (both catechols that must be secreted out of the cell). NJ
- Metanephrine [extracellular space] ⇌ Metanephrine [cytosol]. Transport of Metanephrine, no gene assigned. PMID 24870542. curation of Harvey. Addition of new rxns to Recon for enabling accurate whole-body physiology. Genes/proteins for the metabolic reactions occurance in the respective organ come from Human proteome data by Kim et al. Corresponding metabolites needed to be mentioned with transport reactions.
- 2 Sodium [extracellular space] + Norepinephrine [extracellular space] ⇌ 2 Sodium [cytosol] + Norepinephrine [cytosol]. Transport of Norepinephrine  via Sodium Symport (1:2), Reversible, encoded by SLC6A2 or SLC6A3. PMID 12719981.
- Norepinephrine [extracellular space] ⇌ Norepinephrine [cytosol]. Transport of Norepinephrine via Uniport, encoded by SLC22A3 or SLC22A2 or SLC22A2 or SLC22A1. PMID 12883891. SAB electrogenic, Na indepdendent & rev NJ
- H2O [cytosol] + ATP [cytosol] + Norepinephrine [cytosol] → H+ [cytosol] + ADP [cytosol] + Orthophosphate [cytosol] + Norepinephrine [extracellular space]. Secretion of Noradrenaline  via Secretory Vesicle (ATP Driven) (EC 2.7.7.18), encoded by SLC18A1 or SLC18A2. PMID 12827358, 15383652. SAB This reaction represents the ATP driven secretion of nrpphr from the cell.  It leaves out the vesicle because that is not a compartment.  ATP:H ratio is assumed as 1:3 for vacuolar ATPase and substrate:h ratio is 1:2.  This gives a 3:2 ratio for substrate:ATP
- Sodium [extracellular space] + Norepinephrine [extracellular space] → Sodium [cytosol] + Norepinephrine [cytosol]. HMR 9615, encoded by SLC6A2 or SLC6A3.
- H2O [cytosol] + ATP [cytosol] + Phosphatidylethanolamine [extracellular space] → H+ [cytosol] + ADP [cytosol] + Orthophosphate [cytosol] + Phosphatidylethanolamine [cytosol]. Phosphatidylethanolamine Flippase (EC 3.6.3.1), encoded by ATP8A1 or ATP10A or ABCB4. PMID 10198212, 10856717, 11353404. See PMID: 10856717 - flippase activity NJ
- Phosphatidylethanolamine [extracellular space] ⇌ Phosphatidylethanolamine [cytosol]. Phosphatidylethanolamine Transport, no gene assigned. PMID 11591435, 12814641, 15599942, 1679347, 7487879, 8188243.
- H2O [cytosol] + ATP [cytosol] + Phosphatidylethanolamine [cytosol] → H+ [cytosol] + ADP [cytosol] + Orthophosphate [cytosol] + Phosphatidylethanolamine [extracellular space]. HMR 0469, no gene assigned. PMID 12663868, 16622704, 17404808.
- Phosphatidylglycerol [extracellular space] ⇌ Phosphatidylglycerol [cytosol]. Phosphatidylglycerol Transport, no gene assigned. PMID 2164460, 6290284.
- H2O [cytosol] + ATP [cytosol] + Phosphatidylglycerol [cytosol] → H+ [cytosol] + ADP [cytosol] + Orthophosphate [cytosol] + Phosphatidylglycerol [extracellular space]. Phosphatidylglycerol Transport by ABCa3, encoded by ABCA3.
- H2O [cytosol] + ATP [cytosol] + Phylloquinone [extracellular space] → H+ [cytosol] + ADP [cytosol] + Orthophosphate [cytosol] + Phylloquinone [cytosol]. Transport of Phylloquinone (EC 2.7.8.11), no gene assigned.
- Phylloquinone [cytosol] → Phylloquinone [extracellular space]. Transport of Vitamin K into Lymph, no gene assigned. PMID 18841274. vit K release into lymph via chylomicrons
- H+ [extracellular space] + D-Proline [extracellular space] ⇌ H+ [cytosol] + D-Proline [cytosol]. D-Proline Reversible Transport via Proton Symport, encoded by SLC36A1. PMID 11390972, 11959859. NCD SAB D form
- D-Proline [cytosol] ⇌ D-Proline [extracellular space]. D-Proline Transport, Extracellular, no gene assigned. added during gap-filling. Diffusion into the blood is assumed.
- H2O [cytosol] + ATP [cytosol] + Phosphatidylserine [extracellular space] → H+ [cytosol] + ADP [cytosol] + Orthophosphate [cytosol] + Phosphatidylserine [cytosol]. Phosphatidylserine Flippase, encoded by ATP8A1 or ATP10A. PMID 10198212, 10856717, 11353404. See PMID: 10856717 - flippase activity NJ
- Phosphatidylserine [extracellular space] ⇌ Phosphatidylserine [cytosol]. Transport of Phosphatidylserine, no gene assigned.
- H2O [cytosol] + ATP [cytosol] + Phosphatidylserine [cytosol] → H+ [cytosol] + ADP [cytosol] + Orthophosphate [cytosol] + Phosphatidylserine [extracellular space]. Phosphatidylserine Transport by ABCa1, encoded by ABCA1.
- Pentadecanoic Acid [extracellular space] ⇌ Pentadecanoic Acid [cytosol]. Fatty Acid Transport via Diffusion, no gene assigned.
- H2O [cytosol] + ATP [cytosol] + Pentadecanoic Acid [cytosol] → H+ [cytosol] + ADP [cytosol] + Orthophosphate [cytosol] + Pentadecanoic Acid [extracellular space]. HMR 0215, encoded by ABCA1.
- Stearidonic Acid C18:4, N-3 [extracellular space] ⇌ Stearidonic Acid C18:4, N-3 [cytosol]. Fatty Acid Transport via Diffusion, no gene assigned. PMID 11788354, 12864740.
- H2O [cytosol] + ATP [cytosol] + Stearidonic Acid C18:4, N-3 [cytosol] → H+ [cytosol] + ADP [cytosol] + Orthophosphate [cytosol] + Stearidonic Acid C18:4, N-3 [extracellular space]. ATP-Binding Cassette (ABC) Tcdb:3.A.1.211.1 (EC 1.3.3.6), encoded by ABCA1. PMID 16858612.
- 6Z,9Z,12Z,15Z,18Z,21Z-Tetracosahexaenoic Acid [extracellular space] ⇌ 6Z,9Z,12Z,15Z,18Z,21Z-Tetracosahexaenoic Acid [cytosol]. Fatty Acid Transport via Diffusion, no gene assigned. PMID 11788354, 12864740.
- H2O [cytosol] + ATP [cytosol] + 6Z,9Z,12Z,15Z,18Z,21Z-Tetracosahexaenoic Acid [cytosol] → H+ [cytosol] + ADP [cytosol] + Orthophosphate [cytosol] + 6Z,9Z,12Z,15Z,18Z,21Z-Tetracosahexaenoic Acid [extracellular space]. HMR 0375, encoded by ABCA1.
- 9Z,12Z,15Z,18Z,21Z-Tetracosapentaenoic Acid [extracellular space] ⇌ 9Z,12Z,15Z,18Z,21Z-Tetracosapentaenoic Acid [cytosol]. Fatty Acid Transport via Diffusion, no gene assigned. PMID 11788354, 12864740.
- H2O [cytosol] + ATP [cytosol] + 9Z,12Z,15Z,18Z,21Z-Tetracosapentaenoic Acid [cytosol] → H+ [cytosol] + ADP [cytosol] + Orthophosphate [cytosol] + 9Z,12Z,15Z,18Z,21Z-Tetracosapentaenoic Acid [extracellular space]. HMR 0371, encoded by ABCA1.
- 6Z,9Z,12Z,15Z,18Z-Tetracosapentaenoic Acid [extracellular space] ⇌ 6Z,9Z,12Z,15Z,18Z-Tetracosapentaenoic Acid [cytosol]. Fatty Acid Transport via Diffusion, no gene assigned. PMID 11788354, 12864740.
- H2O [cytosol] + ATP [cytosol] + 6Z,9Z,12Z,15Z,18Z-Tetracosapentaenoic Acid [cytosol] → H+ [cytosol] + ADP [cytosol] + Orthophosphate [cytosol] + 6Z,9Z,12Z,15Z,18Z-Tetracosapentaenoic Acid [extracellular space]. HMR 0423, encoded by ABCA1.
- 9Z,12Z,15Z,18Z-Tetracosatetraenoic Acid [extracellular space] ⇌ 9Z,12Z,15Z,18Z-Tetracosatetraenoic Acid [cytosol]. Fatty Acid Transport via Diffusion, no gene assigned. PMID 11788354, 12864740.
- H2O [cytosol] + ATP [cytosol] + 9Z,12Z,15Z,18Z-Tetracosatetraenoic Acid [cytosol] → H+ [cytosol] + ADP [cytosol] + Orthophosphate [cytosol] + 9Z,12Z,15Z,18Z-Tetracosatetraenoic Acid [extracellular space]. HMR 0419, encoded by ABCA1.
- Timnodonic Acid C20:5, N-3 [extracellular space] ⇌ Timnodonic Acid C20:5, N-3 [cytosol]. Fatty Acid Transport via Diffusion, no gene assigned. PMID 11788354, 12864740.
- H2O [cytosol] + ATP [cytosol] + Timnodonic Acid C20:5, N-3 [cytosol] → H+ [cytosol] + ADP [cytosol] + Orthophosphate [cytosol] + Timnodonic Acid C20:5, N-3 [extracellular space]. HMR 0363, encoded by ABCA1.
- Tetradecanoic Acid [extracellular space] ⇌ Tetradecanoic Acid [cytosol]. Tetradecanoate (Transport), encoded by SLC27A2. PMID 10811962, 11161786.
- H2O [cytosol] + ATP [cytosol] + Tetradecanoic Acid [cytosol] → H+ [cytosol] + ADP [cytosol] + Orthophosphate [cytosol] + Tetradecanoic Acid [extracellular space]. ATP-Binding Cassette (ABC) Tcdb:3.A.1.211.1 (EC 2.3.1.86), encoded by ABCA1. PMID 16858612.
- ATP [cytosol] + CoA [cytosol] + Tetradecanoic Acid [extracellular space] → AMP [cytosol] + Diphosphate [cytosol] + Myristoyl Coenzyme A [cytosol]. Uptake of Hexadecanoate, no gene assigned. PMID 10518211, 20086080, 12856180.
- Vaccenic Acid [extracellular space] ⇌ Vaccenic Acid [cytosol]. Fatty Acid Transport via Diffusion, no gene assigned. PMID 11788354, 12864740.
- H2O [cytosol] + ATP [cytosol] + Vaccenic Acid [cytosol] → H+ [cytosol] + ADP [cytosol] + Orthophosphate [cytosol] + Vaccenic Acid [extracellular space]. HMR 0261, encoded by ABCA1.
- H+ [extracellular space] + Zinc [extracellular space] → H+ [cytosol] + Zinc [cytosol]. Zinc (Zn2+)-Iron (Fe2+) Permease (Zip), Tcdb:2.A.55.2.3, encoded by SLC11A1. PMID 14530970.
- Zinc [cytosol] → Zinc [extracellular space]. Cation Diffusion Facilitator (Cdf) Tcdb:2.A.4.2.3, encoded by SLC30A1. PMID 12748859.
- H+ [extracellular space] + Glycylproline [extracellular space] → H+ [cytosol] + Glycylproline [cytosol]. Transport of Glycylproline by the Apical Pept1 Amino Acid Transporters, encoded by SLC15A1. PMID 7858848, 14965252, 14977407, 10330047. PEPT1 appears to transport all di- and tri- peptides across the brush border of the intestinal cells (Sareen S. Gropper, Jack L. Smith, James L. Groff (2009) Advanced nutrition and human metabolism, Wadsworth cengage learning, 5th edition, page 193). PEPT1 is expressed highly in intestinal cells where as PEPT2 is localized to renal cells (PMID: 10330047).
- Glycylproline [cytosol] ⇌ Glycylproline [extracellular space]. Transport of Glycylproline, no gene assigned. PMID 24870542. curation of Harvey. Addition of new rxns to Recon for enabling accurate whole-body physiology. Genes/proteins for the metabolic reactions occurance in the respective organ come from Human proteome data by Kim et al. Corresponding metabolites needed to be mentioned with transport reactions.
- H+ [extracellular space] + Leucylleucine [extracellular space] → H+ [cytosol] + Leucylleucine [cytosol]. Transport of Leucylleucine by the Apical Pept1 Amino Acid Transporters, encoded by SLC15A1. PMID 7858848, 14965252, 14977407, 10330047. PEPT1 appears to transport all di- and tri- peptides across the brush border of the intestinal cells (Sareen S. Gropper, Jack L. Smith, James L. Groff (2009) Advanced nutrition and human metabolism, Wadsworth cengage learning, 5th edition, page 193). PEPT1 is expressed highly in intestinal cells where as PEPT2 is localized to renal cells (PMID: 10330047).
- Leucylleucine [cytosol] ⇌ Leucylleucine [extracellular space]. Transport of Leucylleucine, Reversible, no gene assigned. PMID 24870542. curation of Harvey. Addition of new rxns to Recon for enabling accurate whole-body physiology. Genes/proteins for the metabolic reactions occurance in the respective organ come from Human proteome data by Kim et al. Corresponding metabolites needed to be mentioned with transport reactions.
- H+ [extracellular space] + L-Prolinylglycine [extracellular space] → H+ [cytosol] + L-Prolinylglycine [cytosol]. Transport of Prolylglycine by the Apical Pept1 Amino Acid Transporters, encoded by SLC15A1. PMID 7858848, 14965252, 14977407, 10330047. PEPT1 appears to transport all di- and tri- peptides across the brush border of the intestinal cells (Sareen S. Gropper, Jack L. Smith, James L. Groff (2009) Advanced nutrition and human metabolism, Wadsworth cengage learning, 5th edition, page 193). PEPT1 is expressed highly in intestinal cells where as PEPT2 is localized to renal cells (PMID: 10330047).
- L-Prolinylglycine [cytosol] ⇌ L-Prolinylglycine [extracellular space]. Transport of Prolylglycine, no gene assigned. PMID 24870542. curation of Harvey. Addition of new rxns to Recon for enabling accurate whole-body physiology. Genes/proteins for the metabolic reactions occurance in the respective organ come from Human proteome data by Kim et al. Corresponding metabolites needed to be mentioned with transport reactions.
- H2O [cytosol] + ATP [cytosol] + Thiamin [cytosol] → H+ [cytosol] + ADP [cytosol] + Orthophosphate [cytosol] + Thiamin [extracellular space]. Transport of Thiamine, no gene assigned. PMID 10964259, 8254515, 12645798. thiamine exit from the enterocytes, depends on sodium and energy mediated by Na/K ATPase. Thiamine exit is directly coupled to ATP hydrolysis (PMID: 12645798).
- Thiamin [extracellular space] ⇌ Thiamin [cytosol]. Thiamine Transprot (Passive - Red Blood Cell), no gene assigned. PMID 21749716. taken from RBC model
- H+ [cytosol] + Thiamin [extracellular space] ⇌ H+ [extracellular space] + Thiamin [cytosol]. Thiamine Transport in via Proton Antiport, encoded by SLC19A3 or SLC19A2.
- H2O [cytosol] + ATP [cytosol] + (+)-Alpha-Tocopherol [cytosol] → H+ [cytosol] + ADP [cytosol] + Orthophosphate [cytosol] + (+)-Alpha-Tocopherol [extracellular space]. Efflux of Alpha-Tocopherol into the Lyphatics in Chylomicrons, encoded by ABCA1. PMID 15213020, 17320165. ATP binding cassete required for efflux of the vitamin E into the lymph form the enterocytes.
- (+)-Alpha-Tocopherol [extracellular space] → (+)-Alpha-Tocopherol [cytosol]. Vitamin E Transport by Scarb1, encoded by SCARB1 and NPC1L1.
- H2O [cytosol] + ATP [cytosol] + Retinal [extracellular space] → H+ [cytosol] + ADP [cytosol] + Orthophosphate [cytosol] + Retinal [cytosol]. Vitamin Transport by ABCa4, encoded by ABCA4.
- Retinal [cytosol] ⇌ Retinal [extracellular space]. Transport of Retinal, no gene assigned. PMID 24870542. curation of Harvey. Addition of new rxns to Recon for enabling accurate whole-body physiology. Genes/proteins for the metabolic reactions occurance in the respective organ come from Human proteome data by Kim et al. Corresponding metabolites needed to be mentioned with transport reactions.
- Sodium [cytosol] + O-Acetylcarnitine [cytosol] ⇌ Sodium [extracellular space] + O-Acetylcarnitine [extracellular space]. Transport of O-Acetylcarnitine, encoded by SLC22A5.
- O-Acetylcarnitine [extracellular space] ⇌ O-Acetylcarnitine [cytosol]. Transport of Acetyl Carnitine, no gene assigned. Added during debugging the metabolomic data sets, to enable their uptake by kidney only, and not other organs.
- Sodium [cytosol] + 6Z,9Z-Octadecadienoylcarnitine [cytosol] → Sodium [extracellular space] + 6Z,9Z-Octadecadienoylcarnitine [extracellular space]. Transport of 6Z,9Z-Octadecadienoylcarnitine, encoded by SLC22A5.
- 6Z,9Z-Octadecadienoylcarnitine [extracellular space] ⇌ 6Z,9Z-Octadecadienoylcarnitine [cytosol]. Transport of 6Z,9Z-Octadecadienoylcarnitine, no gene assigned. Added during debugging the metabolomic data sets, to enable their uptake by kidney only, and not other organs.
- Sodium [cytosol] + L-Oleoylcarnitine [cytosol] → Sodium [extracellular space] + L-Oleoylcarnitine [extracellular space]. Transport of L-Oleoylcarnitine, encoded by SLC22A5.
- L-Oleoylcarnitine [extracellular space] ⇌ L-Oleoylcarnitine [cytosol]. Transport of L-Oleoylcarnitine, no gene assigned. Added during debugging the metabolomic data sets, to enable their uptake by kidney only, and not other organs.
- Sodium [cytosol] + O-Octadecanoyl-R-Carnitine [cytosol] → Sodium [extracellular space] + O-Octadecanoyl-R-Carnitine [extracellular space]. Transport of O-Octadecanoyl-R-Carnitine, encoded by SLC22A5.
- O-Octadecanoyl-R-Carnitine [extracellular space] ⇌ O-Octadecanoyl-R-Carnitine [cytosol]. Transport of O-Octadecanoyl-R-Carnitine, no gene assigned. Added during debugging the metabolomic data sets, to enable their uptake by kidney only, and not other organs.
- Sodium [cytosol] + L-Palmitoylcarnitine [cytosol] → Sodium [extracellular space] + L-Palmitoylcarnitine [extracellular space]. Transport of L-Palmitoylcarnitine, encoded by SLC22A5.
- L-Palmitoylcarnitine [extracellular space] ⇌ L-Palmitoylcarnitine [cytosol]. Transport of L-Palmitoylcarnitine, no gene assigned. Added during debugging the metabolomic data sets, to enable their uptake by kidney only, and not other organs.
- Sodium [cytosol] + Palmitoleoyl-Carnitine [cytosol] → Sodium [extracellular space] + Palmitoleoyl-Carnitine [extracellular space]. Transport of Palmitoleoyl-Carnitine, encoded by SLC22A5.
- Palmitoleoyl-Carnitine [extracellular space] ⇌ Palmitoleoyl-Carnitine [cytosol]. Transport of Palmitoleoyl-Carnitine, no gene assigned. Added during debugging the metabolomic data sets, to enable their uptake by kidney only, and not other organs.
- H2O [cytosol] + ATP [cytosol] + 12-Hydroperoxyeicosa-5,8,10,14-tetraenoate [cytosol] → H+ [cytosol] + ADP [cytosol] + Orthophosphate [cytosol] + 12-Hydroperoxyeicosa-5,8,10,14-tetraenoate [extracellular space]. Transport of 12-Hydroperoxyeicosa-5, 8, 10, 14-Tetraenoate, by FATP (EC 3.1.1.4), no gene assigned. PMID 9831619, 5555776, 23104810. long chain transport requires ATP. We surmised that E. coli already possesses the ability to secrete FFA via native drug efflux pumps or other transport machinery and sought to identify the genes responsible in this study such that they could be overexpressed to allow improved production of FFA.
- 12-Hydroperoxyeicosa-5,8,10,14-tetraenoate [extracellular space] → 12-Hydroperoxyeicosa-5,8,10,14-tetraenoate [cytosol]. Transport of 12-Hydroperoxyeicosa-5, 8, 10, 14-Tetraenoate, by Diffusion, no gene assigned. PMID 17494091, 17164132, 8593700.
- H2O [cytosol] + ATP [cytosol] + 15S-Hydroperoxyeicosatetraenoate [cytosol] → H+ [cytosol] + ADP [cytosol] + Orthophosphate [cytosol] + 15S-Hydroperoxyeicosatetraenoate [extracellular space]. Transport of 15(S)-HPETE, Active Transport (EC 3.1.1.4), no gene assigned. PMID 23104810. Energy required for efflux of long chain fatty acids. We surmised that E. coli already possesses the ability to secrete FFA via native drug efflux pumps or other transport machinery and sought to identify the genes responsible in this study such that they could be overexpressed to allow improved production of FFA.
- 15S-Hydroperoxyeicosatetraenoate [extracellular space] → 15S-Hydroperoxyeicosatetraenoate [cytosol]. Transport of 15(S)-HPETE, Diffusion, no gene assigned. PMID 17494091, 17164132, 8593700.
- 2 H+ [cytosol] + 5-Amino-4-Oxopentanoate [cytosol] ⇌ 2 H+ [extracellular space] + 5-Amino-4-Oxopentanoate [extracellular space]. Transport of 5-Amino-4-Oxopentanoate, Proton Symport, no gene assigned. PMID 11752223.
- H+ [extracellular space] + 5-Amino-4-Oxopentanoate [extracellular space] → H+ [cytosol] + 5-Amino-4-Oxopentanoate [cytosol]. 5-Aminolevulinate Transport in via Proton Symport, no gene assigned. PMID 21749716. taken from RBC model
- H2O [cytosol] + ATP [cytosol] + 11,12-Epoxyeicosatrienoic Acid [cytosol] → H+ [cytosol] + ADP [cytosol] + Orthophosphate [cytosol] + 11,12-Epoxyeicosatrienoic Acid [extracellular space]. Transport of 11, 12-EET, FATP, no gene assigned. PMID 23104810. Energy involved in long chain fatty acid efflux. We surmised that E. coli already possesses the ability to secrete FFA via native drug efflux pumps or other transport machinery and sought to identify the genes responsible in this study such that they could be overexpressed to allow improved production of FFA.
- 11,12-Epoxyeicosatrienoic Acid [extracellular space] → 11,12-Epoxyeicosatrienoic Acid [cytosol]. Transport of 11, 12-EET, Diffusion, no gene assigned. PMID 17494091, 17164132, 8593700.
- H2O [cytosol] + ATP [cytosol] + 14,15-Epoxy-5,8,11-Eicosatrienoic Acid [cytosol] → H+ [cytosol] + ADP [cytosol] + Orthophosphate [cytosol] + 14,15-Epoxy-5,8,11-Eicosatrienoic Acid [extracellular space]. Transport of 14, 15-EET, Active Transport, no gene assigned. PMID 9831619, 5555776, 23104810. Energy required for efflux of long chain fatty acids. We surmised that E. coli already possesses the ability to secrete FFA via native drug efflux pumps or other transport machinery and sought to identify the genes responsible in this study such that they could be overexpressed to allow improved production of FFA.
- 14,15-Epoxy-5,8,11-Eicosatrienoic Acid [extracellular space] → 14,15-Epoxy-5,8,11-Eicosatrienoic Acid [cytosol]. Transport of 14, 15-EET, Diffusion, no gene assigned. PMID 17494091, 17164132, 8593700.
- H2O [cytosol] + ATP [cytosol] + (12S)-12-hydroxyheptadeca-5,8,10-trienoic acid (12S-HHT) [cytosol] → H+ [cytosol] + ADP [cytosol] + Orthophosphate [cytosol] + (12S)-12-hydroxyheptadeca-5,8,10-trienoic acid (12S-HHT) [extracellular space]. Transport of 12S-HHT, FATP, no gene assigned. PMID 24653705, 9831619, 5555776, 23104810. Energy required for efflux of long chain fatty acids. We surmised that E. coli already possesses the ability to secrete FFA via native drug efflux pumps or other transport machinery and sought to identify the genes responsible in this study such that they could be overexpressed to allow improved production of FFA.
- (12S)-12-hydroxyheptadeca-5,8,10-trienoic acid (12S-HHT) [extracellular space] → (12S)-12-hydroxyheptadeca-5,8,10-trienoic acid (12S-HHT) [cytosol]. Transport of 12S-HHT by Diffusion, no gene assigned. PMID 17494091, 17164132, 8593700.
- H2O [cytosol] + ATP [cytosol] + 15-Hydroxy-(8Z,11Z,13E)-Eicosatrienoate [cytosol] → H+ [cytosol] + ADP [cytosol] + Orthophosphate [cytosol] + 15-Hydroxy-(8Z,11Z,13E)-Eicosatrienoate [extracellular space]. Transport of 15-Hydroxy- (8Z, 11Z, 13E)-Eicosatrienoate, Active Transport, no gene assigned. PMID 24653705, 9831619, 5555776, 23104810. Energy required for efflux of long chain fatty acids. We surmised that E. coli already possesses the ability to secrete FFA via native drug efflux pumps or other transport machinery and sought to identify the genes responsible in this study such that they could be overexpressed to allow improved production of FFA.
- H2O [cytosol] + ATP [cytosol] + 15-Hydroxy-(8Z,11Z,13E)-Eicosatrienoate [extracellular space] → H+ [cytosol] + ADP [cytosol] + Orthophosphate [cytosol] + 15-Hydroxy-(8Z,11Z,13E)-Eicosatrienoate [cytosol]. Transport of 15-Hydroxy- (8Z, 11Z, 13E)-Eicosatrienoate, Active, encoded by SLC27A1 or SLC27A2 or SLC27A3 or SLC27A4 or SLC27A5 or SLC27A6. PMID 16868315, 17901542, 17495600. fatty acid transport proteins mediate the uptake of long and very long chain fatty acids. These transport proteins are widely distributed and thought to possess fatty acid activating properties. May requires other proteins also.
- H2O [cytosol] + ATP [cytosol] + 15(S)-(15R)-15-Hydroxyeicosa-5Z,8Z,11Z,13E,17Z-Pentaenoate [cytosol] → H+ [cytosol] + ADP [cytosol] + Orthophosphate [cytosol] + 15(S)-(15R)-15-Hydroxyeicosa-5Z,8Z,11Z,13E,17Z-Pentaenoate [extracellular space]. Transport of 15(S)-HEPE, Active Transport, no gene assigned. PMID 24653705, 9831619, 5555776, 23104810. Energy required for efflux of long chain fatty acids. We surmised that E. coli already possesses the ability to secrete FFA via native drug efflux pumps or other transport machinery and sought to identify the genes responsible in this study such that they could be overexpressed to allow improved production of FFA.
- 15(S)-(15R)-15-Hydroxyeicosa-5Z,8Z,11Z,13E,17Z-Pentaenoate [extracellular space] → 15(S)-(15R)-15-Hydroxyeicosa-5Z,8Z,11Z,13E,17Z-Pentaenoate [cytosol]. Transport of 15(S)-HEPE, Diffusion, no gene assigned. PMID 17494091, 17164132, 8593700.
- H2O [cytosol] + ATP [cytosol] + 14,15-Dihete [cytosol] → H+ [cytosol] + ADP [cytosol] + Orthophosphate [cytosol] + 14,15-Dihete [extracellular space]. Transport of 14, 15-DIHETE, Active Transport, no gene assigned. PMID 24653705, 9831619, 5555776, 23104810. Energy required for efflux of long chain fatty acids. We surmised that E. coli already possesses the ability to secrete FFA via native drug efflux pumps or other transport machinery and sought to identify the genes responsible in this study such that they could be overexpressed to allow improved production of FFA.
- 14,15-Dihete [extracellular space] → 14,15-Dihete [cytosol]. Transport of 14, 15-DIHETE, Diffusion, no gene assigned. PMID 17494091, 17164132, 8593700.
- L-Normetanephrine [extracellular space] ⇌ L-Normetanephrine [cytosol]. Transport of L-Normetanephrine, no gene assigned. PMID 24870542. curation of Harvey. Addition of new rxns to Recon for enabling accurate whole-body physiology. Genes/proteins for the metabolic reactions occurance in the respective organ come from Human proteome data by Kim et al. Corresponding metabolites needed to be mentioned with transport reactions.
- 2 H2O [cytosol] + 2 ATP [cytosol] + 3 L-Normetanephrine [cytosol] → 2 H+ [cytosol] + 2 ADP [cytosol] + 2 Orthophosphate [cytosol] + 3 L-Normetanephrine [extracellular space]. L-Normetanephrine Seceretion via Secretory Vesicle (ATP Driven), no gene assigned. PMID 21749716. taken from RBC model
- H+ [extracellular space] + N-Acetylneuraminate [extracellular space] → H+ [cytosol] + N-Acetylneuraminate [cytosol]. N-Acetylneuraminate Proton Symport, no gene assigned. PMID 21749716. taken from RBC model
- N-Acetylneuraminate [cytosol] → N-Acetylneuraminate [extracellular space]. N-Acetylneuraminate Export, no gene assigned. PMID 25901891. Systematic prediction of health-relevant human-microbial co-metabolism through a computational framework
- 2 Sodium [extracellular space] + (S)-3-Aminoisobutyric Acid [extracellular space] ⇌ 2 Sodium [cytosol] + (S)-3-Aminoisobutyric Acid [cytosol]. 3-Amino-Isobutyrate Transport, Sodium Symport, no gene assigned. PMID 21501141, 15058382, 18195088. transport mechanism similar to 4-Aminobutyrate (GABA) is assumed.
- H+ [extracellular space] + (S)-3-Aminoisobutyric Acid [extracellular space] ⇌ H+ [cytosol] + (S)-3-Aminoisobutyric Acid [cytosol]. 3-Amino-Isobutyrate Transport, Proton Symport, no gene assigned. PMID 21501141, 15058382, 18195088. transport mechanism similar to 4-Aminobutyrate (GABA) is assumed.
- (S)-3-Aminoisobutyric Acid [cytosol] → (S)-3-Aminoisobutyric Acid [extracellular space]. HMR_8090, no gene assigned.
- H2O [cytosol] + ATP [cytosol] + 1-Alkyl 2-Lysoglycerol 3-Phosphocholine [cytosol] → H+ [cytosol] + ADP [cytosol] + Orthophosphate [cytosol] + 1-Alkyl 2-Lysoglycerol 3-Phosphocholine [extracellular space]. 1-Alkyl 2-Acylglycerol 3-Phosphocholine Transport (EC 3.6.3.44, 3.6.3.1), encoded by ABCB4 or ABCA1 or ATP8B1 or ATP8B2 or ATP10A. PMID 9070263, 11355874, 25947375.
- 1-Alkyl 2-Lysoglycerol 3-Phosphocholine [extracellular space] → 1-Alkyl 2-Lysoglycerol 3-Phosphocholine [cytosol]. 1-Alkyl 2-Acylglycerol 3-Phosphocholine Transport, Vescicular, no gene assigned. PMID 10856719. vescicular transport of phospholipids into the cell
- H2O [cytosol] + ATP [cytosol] + 1-Alkyl 2-Acteylglycerol 3-Phosphocholine [cytosol] → H+ [cytosol] + ADP [cytosol] + Orthophosphate [cytosol] + 1-Alkyl 2-Acteylglycerol 3-Phosphocholine [extracellular space]. Transport of 1-Alkyl 2-Acteylglycerol 3-Phosphocholine (EC 3.6.3.44, 3.6.3.1), encoded by ABCB4 or ABCA1 or ATP8B1 or ATP8B2 or ATP10A. PMID 9070263, 11355874, 25947375.
- 1-Alkyl 2-Acteylglycerol 3-Phosphocholine [extracellular space] → 1-Alkyl 2-Acteylglycerol 3-Phosphocholine [cytosol]. 1-Alkyl 2-Acteylglycerol 3-Phosphocholine Transport, Vescicular, no gene assigned. PMID 10856719. vescicular transport of phospholipids into the cell
- H2O [cytosol] + ATP [cytosol] + 1-Docosahexenoylglycerophosphocholine (Delta 4, 7, 10, 13, 16, 19), Sn1-Lpc (22:6) [cytosol] → H+ [cytosol] + ADP [cytosol] + Orthophosphate [cytosol] + 1-Docosahexenoylglycerophosphocholine (Delta 4, 7, 10, 13, 16, 19), Sn1-Lpc (22:6) [extracellular space]. Transport of 1-Docosahexenoylglycerophosphocholine (Delta 4, 7, 10, 13, 16, 19), Sn1-Lpc (22:6) (EC 3.6.3.44, 3.6.3.1), encoded by ABCB4 or ABCA1 or ATP8B1 or ATP8B2 or ATP10A. PMID 9070263, 11355874, 25947375.